Organism: Staphylococcus saprophyticus subsp. saprophyticus (strain ATCC 15305 / DSM 20229 / NCIMB 8711 / NCTC 7292 / S-41)

Sub-pathway: 5-amino-1-(5-phospho-D-ribosyl)imidazole from N(2)-formyl-N(1)-(5-phospho-D-ribosyl)glycinamide
Step 1 of 2: Phosphoribosylformylglycinamidine synthase subunit PurL, gene purL (SSP1721), UniProt Q49WJ3, EC 6.3.5.3
  N(2)-formyl-N(1)-(5-phospho-beta-D-ribosyl)glycinamide + L-glutamine + ATP + H2O = 2-formamido-N(1)-(5-O-phospho-beta-D-ribosyl)acetamidine + L-glutamate + ADP + phosphate + H(+) [RHEA:17129]
  Location: Cytoplasm
  Evidence for the pathway: by sequence model
Step 1 of 2: Phosphoribosylformylglycinamidine synthase subunit PurQ, gene purQ (SSP1722), UniProt Q49WJ2, EC 6.3.5.3, 3.5.1.2
  N(2)-formyl-N(1)-(5-phospho-beta-D-ribosyl)glycinamide + L-glutamine + ATP + H2O = 2-formamido-N(1)-(5-O-phospho-beta-D-ribosyl)acetamidine + L-glutamate + ADP + phosphate + H(+) [RHEA:17129]
  L-glutamine + H2O = L-glutamate + NH4(+) [RHEA:15889]
  Location: Cytoplasm
  Function: Part of the phosphoribosylformylglycinamidine synthase complex involved in the purines biosynthetic pathway. Catalyzes the ATP-dependent conversion of formylglycinamide ribonucleotide (FGAR) and glutamine to yield formylglycinamidine ribonucleotide (FGAM) and glutamate. The FGAM synthase complex is composed of three subunits. PurQ produces an ammonia molecule by converting glutamine to glutamate. PurL transfers the ammonia molecule to FGAR to form FGAM in an ATP-dependent manner. PurS interacts with PurQ and PurL and is thought to assist in the transfer of the ammonia molecule from PurQ to PurL.
  Evidence for the pathway: by sequence model
Step 2 of 2: Phosphoribosylformylglycinamidine cyclo-ligase, gene purM (SSP1719), UniProt Q49WJ5, EC 6.3.3.1
  2-formamido-N(1)-(5-O-phospho-beta-D-ribosyl)acetamidine + ATP = 5-amino-1-(5-phospho-beta-D-ribosyl)imidazole + ADP + phosphate + H(+) [RHEA:23032]
  Location: Cytoplasm
  Evidence for the pathway: by sequence model

Sub-pathway: 5-amino-1-(5-phospho-D-ribosyl)imidazole-4-carboxylate from 5-amino-1-(5-phospho-D-ribosyl)imidazole (N5-CAIR route)
Step 1 of 2: N5-carboxyaminoimidazole ribonucleotide synthase, gene purK (SSP1725), UniProt Q49WI9, EC 6.3.4.18
  5-amino-1-(5-phospho-beta-D-ribosyl)imidazole + hydrogencarbonate + ATP = 5-carboxyamino-1-(5-phospho-D-ribosyl)imidazole + ADP + phosphate + 2 H(+) [RHEA:19317]
  Function: Catalyzes the ATP-dependent conversion of 5-aminoimidazole ribonucleotide (AIR) and HCO(3)(-) to N5-carboxyaminoimidazole ribonucleotide (N5-CAIR).
  Evidence for the pathway: by sequence model

Sub-pathway: 5-amino-1-(5-phospho-D-ribosyl)imidazole-4-carboxamide from 5-amino-1-(5-phospho-D-ribosyl)imidazole-4-carboxylate
Step 1 of 2: Phosphoribosylaminoimidazole-succinocarboxamide synthase, gene purC (SSP1724), UniProt Q49WJ0, EC 6.3.2.6
  5-amino-1-(5-phospho-D-ribosyl)imidazole-4-carboxylate + L-aspartate + ATP = (2S)-2-[5-amino-1-(5-phospho-beta-D-ribosyl)imidazole-4-carboxamido]succinate + ADP + phosphate + 2 H(+) [RHEA:22628]
  Evidence for the pathway: by sequence model
Step 2 of 2: Adenylosuccinate lyase, gene purB (SSP0882), UniProt Q49YV3, EC 4.3.2.2
  N(6)-(1,2-dicarboxyethyl)-AMP => fumarate + AMP [RHEA:16853]
  (2S)-2-[5-amino-1-(5-phospho-beta-D-ribosyl)imidazole-4-carboxamido]succinate => 5-amino-1-(5-phospho-beta-D-ribosyl)imidazole-4-carboxamide + fumarate [RHEA:23920]

Sub-pathway: 5-formamido-1-(5-phospho-D-ribosyl)imidazole-4-carboxamide from 5-amino-1-(5-phospho-D-ribosyl)imidazole-4-carboxamide (10-formyl THF route)
Step 1 of 1: Bifunctional purine biosynthesis protein PurH, gene purH (SSP1717), UniProt Q49WJ7, EC 2.1.2.3, 3.5.4.10
  (6R)-10-formyltetrahydrofolate + 5-amino-1-(5-phospho-beta-D-ribosyl)imidazole-4-carboxamide = 5-formamido-1-(5-phospho-D-ribosyl)imidazole-4-carboxamide + (6S)-5,6,7,8-tetrahydrofolate [RHEA:22192]
  IMP + H2O = 5-formamido-1-(5-phospho-D-ribosyl)imidazole-4-carboxamide [RHEA:18445]
  Evidence for the pathway: by sequence model

Sub-pathway: IMP from 5-formamido-1-(5-phospho-D-ribosyl)imidazole-4-carboxamide
Step 1 of 1: Bifunctional purine biosynthesis protein PurH, gene purH (SSP1717), UniProt Q49WJ7, EC 2.1.2.3, 3.5.4.10
  (6R)-10-formyltetrahydrofolate + 5-amino-1-(5-phospho-beta-D-ribosyl)imidazole-4-carboxamide = 5-formamido-1-(5-phospho-D-ribosyl)imidazole-4-carboxamide + (6S)-5,6,7,8-tetrahydrofolate [RHEA:22192]
  IMP + H2O = 5-formamido-1-(5-phospho-D-ribosyl)imidazole-4-carboxamide [RHEA:18445]
  Evidence for the pathway: by sequence model

Pathway: IMP biosynthesis via de novo pathway (purine metabolism) in Staphylococcus saprophyticus subsp. saprophyticus (strain ATCC 15305 / DSM 20229 / NCIMB 8711 / NCTC 7292 / S-41).
